Target: hsa-miR-1197
Organism: Homo sapiens
Identifier: MIMAT0005955

Regulation collected from pathway and interaction resources:
HNF4A (Hepatocyte nuclear factor 4-alpha) induces transcription of hsa-miR-1197 [TransmiR; PMID 23775631]